Pathway figure: Alternative STING pathway activation
Paper: Homologous Recombination Repair Deficiency and the Immune Response in Breast Cancer: A Literature Review. B. Pellegrino, et al. Transl Oncol. 2020 Feb;13(2):410-422. PMC6948367, Figure 3
Text mining of the figure suggests these Homo sapiens genes: ATM, TRAF6, TAB1, TAB2, IL6, IRF1, IRF3, CD4

Caption: Alternative STING pathway activation. High levels of DNA damage also activate the so called "alternative STING pathway" by ATM-TRAF6, inducing the production of IL-6 and transforming growth factor (TGF)-β generating the recruitment of protumor M2-like macrophages and regulatory T cells (Tregs). Furthermore, ATM-TRAF6 activates the transcription factor nuclear factor kB (NFkB) and induces tumor cell upregulation of PD-L1 that may elicit immune escape. Besides this mechanism, IFN type I itself (secreted upon STING activation) is the main factor inducing transcription and expression of PD-L1. STING = stimulator of interferon genes; PD-L1 = programmed cell death-ligand 1; IFN = interferon.
